Pathway: L-homocysteine biosynthesis
Organism: Burkholderia mallei (strain NCTC 10247)

Class: Amino-acid biosynthesis

Sub-pathway: L-homocysteine from S-adenosyl-L-homocysteine
Step 1 of 1: Adenosylhomocysteinase, gene ahcY (BMA10247_3134), UniProt A3MQW7, EC 3.13.2.1
  S-adenosyl-L-homocysteine + H2O = L-homocysteine + adenosine [RHEA:21708]
  Cofactors: NAD(+)
  Location: Cytoplasm
  Function: May play a key role in the regulation of the intracellular concentration of adenosylhomocysteine.
  Evidence for the pathway: by sequence model
